# TRIR
Organism: Homo sapiens
Identifier: Q9BQ61
Protein name: Protein TRIR

Regulation collected from pathway and interaction resources:
1. Binding partners, no direction known: SNRPA [HPRD, HuRI, IntAct; PMID 16189514, 22365833, 32296183]

Intercellular roles and location: intracellular